Hydrogen sulfide biosynthesis in Pseudomonas entomophila (strain DSM 28517 / CCUG 61470 / CECT 7985 / L48)

Class: Sulfur metabolism

Sub-pathway: sulfite from sulfate
Step 1 of 3: Sulfate adenylyltransferase subunit 2, gene cysD (PSEEN4518), UniProt Q1I585, EC 2.7.7.4
  sulfate + ATP + H(+) = adenosine 5'-phosphosulfate + diphosphate [RHEA:18133]
  Function: With CysN forms the ATP sulfurylase (ATPS) that catalyzes the adenylation of sulfate producing adenosine 5'-phosphosulfate (APS) and diphosphate, the first enzymatic step in sulfur assimilation pathway. APS synthesis involves the formation of a high-energy phosphoric-sulfuric acid anhydride bond driven by GTP hydrolysis by CysN coupled to ATP hydrolysis by CysD.
  Evidence for the pathway: by sequence model
Step 2 of 3: Adenylyl-sulfate kinase, gene cysC (PSEEN5524), UniProt Q1I2K4, EC 2.7.1.25
  adenosine 5'-phosphosulfate + ATP = 3'-phosphoadenylyl sulfate + ADP + H(+) [RHEA:24152]
  Function: Catalyzes the synthesis of activated sulfate.
  Evidence for the pathway: by sequence model
